Regulon: ModE regulon
Species: Dechloromonas aromatica RCB
Database: RegPrecise 3
Biological process: Molybdenum homeostasis
Effector: Molybdate
Regulator family: ModE
Regulator locus tag: Daro_1477
Regulog: ModE - Various betaproteobacteria
Regulator type: Transcription factor
Regulation mode: repressor (activator)
Size: 3 genes in 1 operons
Method: comparative genomics reconstruction; positions are relative to the first gene's start codon

Regulated operons:
- modE-modA-modD. Sites: CGCTATATACAACCATATGTAGCG at -149 (score 5.9); CGTTATAGTGATTTGTATATAGAT at -38 (score 5.7). Genes: modE (Daro_1477): Molybdate-responsive transcriptional regulator ModE; modA (Daro_1476): Molybdate ABC transporter, substrate-binding protein; modD (Daro_1475): Molybdenum transport system protein ModD.
